Organism: Clostridium botulinum (strain Langeland / NCTC 10281 / Type F)

Sub-pathway: D-fructose 6-phosphate from N-acetylneuraminate
Step 5 of 5: Glucosamine-6-phosphate deaminase, gene nagB (CLI_2883), UniProt A7GH51, EC 3.5.99.6
  alpha-D-glucosamine 6-phosphate + H2O = beta-D-fructose 6-phosphate + NH4(+) [RHEA:12172]
  Function: Catalyzes the reversible isomerization-deamination of glucosamine 6-phosphate (GlcN6P) to form fructose 6-phosphate (Fru6P) and ammonium ion.
  Evidence for the pathway: by sequence model

Pathway: N-acetylneuraminate degradation (amino-sugar metabolism) in Clostridium botulinum (strain Langeland / NCTC 10281 / Type F).
